Regulated operon: ytcC
Organism: Bacillus subtilis 168
Source: DBTBS 4.1

Genes
Genes Synonyms Direction Genome position Function COG ID
ytcC
+ 3157961..3159184 COG0438M

Operon evidence: Genome analysis; downstream genes are on the opposite strand
Reference: Kuwana R, et al. (2002)

Promoters

Binding factor Regulation Location Absolute position Binding seq.(cis-element) Experimental evidence
SigK Promoter ND ND ND Kuwana R, et al. (2002): SDS-PAGE, RG

Terminator

Terminator sequence Absolute position Position from stop codon Free energy [kcal/mol] Downstream of
GAAAGCAAAAACATAAAACCTACAGCTCGTGTTGCAAAACGGGCTGTTTTTTCGCTACAGA
                      >>>>>>>>        <<<<<<<<
3159191..3159214
7..30
-13.9
ytcC
